Compound: Paspalicine
KEGG compound C20553

Properties
Formula: C27H31NO3
Exact mass: 417.2304
Mol weight: 417.54

Reactions
13-Desoxypaxilline + NADPH + Oxygen + H+ <=> Paspalicine + NADP+ + 2 H2O (R10361)
Paspalicine + Oxygen + NADPH + H+ <=> Paspalinine + NADP+ + H2O (R10362, EC 1.14.13.-)

Pathways
Indole diterpene alkaloid biosynthesis (map00403)
Biosynthesis of secondary metabolites (map01110)

Classification
Natural toxins > Fungal toxins > Mycotoxins > Indole diterpene alkaloids

Cross-references
CAS: 11024-55-8
PubChem: 172232292
